A KEGG ortholog group

Name of this ortholog: putative proteasome-type protease
KEGG ortholog K07395

Genes in model organisms:
  Pseudomonas aeruginosa PAO1: PA1733
  Synechocystis sp. PCC 6803: sll0069
